L-Arabinono-1,4-lactone (cpd00819) in ModelSEED biochemistry

formula C5H8O5, charge 0, mass 148.0; SMILES O=C1O[C@@H](CO)[C@H](O)[C@H]1O; InChIKey CUOKHACJLGPRHD-YVZJFKFKSA-N

Synonyms: (3R,4R,5S)-3,4-dihydroxy-5-(hydroxymethyl)oxolan-2-one; L-Arabino-1,4-lactone; L-Arabinonic acid, gamma-lactone; L-Arabonolactone; L-arabino-1,4-Lactone; L-arabino-1,4-lactone; L-arabinonic acid gamma-lactone

KEGG C01114; MetaCyc CPD-368; ChEBI 17100

Formed in:
- NAD + L-Arabinose <=> NADH + H+ + L-Arabinono-1,4-lactone (rxn01289, EC 1.1.1.46)
- NAD + beta-L-Arabinose <=> NADH + H+ + L-Arabinono-1,4-lactone (rxn15236, EC 1.1.1.46)
- NAD + alpha-L-Arabinose <=> NADH + H+ + L-Arabinono-1,4-lactone (rxn15237, EC 1.1.1.46)
- NAD + L-ARABINOSE <=> NADH + H+ + L-Arabinono-1,4-lactone (rxn20002, EC 1.1.1.46)
- L-ARABINOSE + NAD-P-OR-NOP <=> H+ + L-Arabinono-1,4-lactone + NADH-P-OR-NOP (rxn25137, EC 1.1.1.46)
- NADP + alpha-L-arabinopyranose <=> NADPH + H+ + L-Arabinono-1,4-lactone (rxn37366, EC 1.1.1.46)
- NAD + alpha-L-arabinopyranose <=> NADH + H+ + L-Arabinono-1,4-lactone (rxn37367, EC 1.1.1.46)
- NADP + beta-L-arabinopyranose <=> NADPH + H+ + L-Arabinono-1,4-lactone (rxn37368, EC 1.1.1.46)
- NAD + beta-L-arabinopyranose <=> NADH + H+ + L-Arabinono-1,4-lactone (rxn37369, EC 1.1.1.46)
- NADP + alpha-L-Arabinose <=> NADPH + H+ + L-Arabinono-1,4-lactone (rxn37370, EC 1.1.1.46)
- NADP + beta-L-Arabinose <=> NADPH + H+ + L-Arabinono-1,4-lactone (rxn37371, EC 1.1.1.46)
- L-Arabinofuranose + NAD-P-OR-NOP <=> H+ + L-Arabinono-1,4-lactone + NADH-P-OR-NOP (rxn41582, EC 1.1.1.376)
- NAD + L-Arabinofuranose <=> NADH + H+ + L-Arabinono-1,4-lactone (rxn42428, EC 1.1.1.46)
- NAD-P-OR-NOP + alpha-L-arabinopyranose <=> H+ + L-Arabinono-1,4-lactone + NADH-P-OR-NOP (rxn59518)
Consumed in:
- H2O + L-Arabinono-1,4-lactone => H+ + L-Arabinonate (rxn01830, EC 3.1.1.15)